L-ascorbate degradation: steps and enzymes across species

Class: Cofactor degradation. Curated in 46 organisms.

Members:
- L-ascorbate oxidase (EC 1.10.3.3), 2 proteins: 4 L-ascorbate + O2 = 4 monodehydro-L-ascorbate radical + 2 H2O
- 2-carboxy-L-lyxonate decarboxylase (EC 4.1.1.-), 1 protein: 2-carboxy-L-lyxonate + H(+) = L-lyxonate + CO2
- 2-carboxy-L-lyxonolactonase (EC 3.1.1.-), 1 protein: 2-carboxy-L-lyxonolactone + H2O = 2-carboxy-L-lyxonate + H(+)
- L-dehydroascorbate lactonase (EC 3.1.1.-), 1 protein: L-dehydroascorbate + H2O = 2,3-dioxo-L-gulonate
- 2,3-diketo-L-gulonate mutase, 1 protein: 2,3-dioxo-L-gulonate = 2-carboxy-L-lyxonolactone
- 2-dehydro-3-deoxy-L-arabinonate dehydratase (EC 4.2.1.43), 1 protein: 2-dehydro-3-deoxy-L-arabinonate = 2,5-dioxopentanoate + H2O
- Alpha-ketoglutaric semialdehyde dehydrogenase (EC 1.2.1.26), 1 protein: 2,5-dioxopentanoate + NADP(+) + H2O = 2-oxoglutarate + NADPH + 2 H(+); 2,5-dioxopentanoate + NAD(+) + H2O = 2-oxoglutarate + NADH + 2 H(+)
- Probable L-ascorbate oxidoreductase, 1 protein
- L-lyxonate dehydratase (EC 4.2.1.176), 1 protein: L-lyxonate = 2-dehydro-3-deoxy-L-arabinonate + H2O

Sub-pathway: D-xylulose 5-phosphate from L-ascorbate
Step 1 of 4:
- Probable L-ascorbate-6-phosphate lactonase UlaG (EC 3.1.1.-), 38 proteins: L-ascorbate 6-phosphate + H2O = 3-dehydro-L-gulonate 6-phosphate
Step 2 of 4:
- 3-keto-L-gulonate-6-phosphate decarboxylase UlaD (EC 4.1.1.85), 39 proteins: 3-dehydro-L-gulonate 6-phosphate + H(+) = L-xylulose 5-phosphate + CO2
- Probable 3-keto-L-gulonate-6-phosphate decarboxylase (EC 4.1.1.85), 1 protein: 3-dehydro-L-gulonate 6-phosphate + H(+) = L-xylulose 5-phosphate + CO2
Step 3 of 4:
- L-ribulose-5-phosphate 3-epimerase UlaE (EC 5.1.3.22), 39 proteins: L-ribulose 5-phosphate = L-xylulose 5-phosphate
- Probable L-ribulose-5-phosphate 3-epimerase UlaE (EC 5.1.3.22), 1 protein: L-ribulose 5-phosphate = L-xylulose 5-phosphate
- Putative L-ribulose-5-phosphate 3-epimerase UlaE (EC 5.1.3.22), 1 protein: L-ribulose 5-phosphate = L-xylulose 5-phosphate
Step 4 of 4:
- L-ribulose-5-phosphate 4-epimerase UlaF (EC 5.1.3.4), 33 proteins: L-ribulose 5-phosphate = D-xylulose 5-phosphate
- Probable L-ribulose-5-phosphate 4-epimerase UlaF (EC 5.1.3.4), 1 protein: L-ribulose 5-phosphate = D-xylulose 5-phosphate
- Putative L-ribulose-5-phosphate 4-epimerase UlaF (EC 5.1.3.4), 1 protein: L-ribulose 5-phosphate = D-xylulose 5-phosphate
